ethene biosynthesis I (plants)

Organisms with evidence: Populus trichocarpa, Glycine max, Arabidopsis thaliana, Chlamydomonas reinhardtii, Cucumis melo
Source: PlantCyc 17.0

Reaction steps:
1. ATP + L-methionine + H2O => S-adenosyl-L-methionine + phosphate + pyrophosphate (EC 2.5.1.6; S-ADENMETSYN-RXN)
   enzyme: S-adenosyl-L-methionine synthetase [Oryza], encoded by pOS-SAMS2; evidence: PMID 9375784. Note: A cDNA clone was isolated from rice seedling. Total RNAs isolated from leaves, stems and roots of light grown 2 week old rice seedlings and probed with 32P labelled OSSAMS2 fragment. The OSSAMS2 gene was expressed in all parts of the seedling except green leaves.
   enzyme: S-adenosylmethionine synthetase [Catharanthus roseus], encoded by SAMS1; activated by ammonium, K+; inhibited by ADP, S-adenosyl-L-methionine, CTP, triphosphate, L-ethionine, GTP, phosphate, pyrophosphate; evidence: PMID 9037140. Note: SAM synthetase is encoded by a small gene family of three members in C. roseus. The three genes are differentially expressed in seedlings, and in cell cultures treated with salt stress, nutrient stress and fungal elicitor. The three isoenzymes however have similar properties such as subcellular location, protein size, Kms for substrates, optimum pH and temperature, dependence on cations, inhibition by end products and other metabolites.
   enzyme: methionine adenosyltransferase [Arabidopsis thaliana], gene not recorded; evidence: PMID 2535470. Note: The predicted protein from gene SAM-1 is highly similar to E.coli and yeast AdoMet synthetase. The expression pattern of SAM-1 in Arabidopsis correlates well with AdoMet synthetase activity. Study of AdoMet synthetase in barley and pea indicates a requirement for Mg2+ and a monovalent cation for enzyme activity. In plants, AdoMet synthetase is feedback inhibited by S-adenosylmethionine (SAM).
2. S-adenosyl-L-methionine => H+ + S-methyl-5'-thioadenosine + 1-aminocyclopropane-1-carboxylate (EC 4.4.1.14; 4.4.1.14-RXN)
   enzyme: 1-aminocyclopropane-1-carboxylate synthase [Arabidopsis thaliana], encoded by ACS6 (AT4G11280), ACS5 (AT5G65800), ACS11 (AT4G08040), ACS7 (AT4G26200), ACS8 (AT4G37770), ACS9 (AT3G49700); evidence: PMID 12968022. Note: When recombinantly expressed in E. coli, this enzyme was shown to have ACS activity.
   enzyme: 1-aminocyclopropane-1-carboxylate synthase [Arabidopsis thaliana], encoded by AT2G22810; evidence: PMID 7642574. Note: ACC synthase is encoded by a gene family of at least 5 genes in Arabidopsis. The genes are differentially expressed during plant development or in response to environmental stimuli. The expression of ACS4 responds to IAA (a auxin). The ACC synthase activity of ACS4 was confirmed by heterologous expression of ACS4 in E.coli.
   enzyme: 1-aminocyclopropane-1-carboxylate synthase [Dianthus caryophyllus], encoded by ACS3; evidence: PMID 9952472. Note: The expression of ACC synthase was up-regulated by auxin, ethylene, LiCl, pollination, and senescence. ASC3 was prefrentially expressed in styles is a pollination-responsive gene. The inconsistencies in the level of ACS3 levels and ethylene in the floral tissues indicate that this ACC synthase 3 is under ethylene-indepedent regulation.
   enzyme: 1-aminocyclopropane-1-carboxylate synthase [Dianthus caryophyllus], encoded by ACS2; evidence: PMID 9952472. Note: The expression of ACC synthase was up-regulated by auxin, ethylene, LiCl, pollination, and senescence. ACS2 was only slightly upregulated as a response to pollination and senescnece. The pollination-induced expression of ACS2 in the styles was inhibited by NBD. This indicated that the ACS2 gene was transcriptionally regulated by ethylene.
   enzyme: 1-aminocyclopropane-1-carboxylate synthase [Arabidopsis thaliana], gene not recorded; evidence: PMID 1438312. Note: ACC synthase is encoded by a gene family of at least 5 genes in Arabidopsis. The genes are differentially expressed during plant development or in response to environmental stimuli. The ACS2 gene is the most highly expressed one among the five during normal plant development. Its expression is greatly induced by cycloheximide (CHX). The ACC synthase activity of ACS2 was confirmed by heterologous expression of ACS2 in E.coli.
3. L-ascorbate + 1-aminocyclopropane-1-carboxylate + dioxygen => H2O + ethene + dehydroascorbate + hydrogen cyanide + CO2 (EC 1.14.17.4; ETHYL-RXN)
   enzyme: 1-aminocyclopropane-1-carboxylate oxidase [Cucumis melo], encoded by ACO; evidence: PMID 8444161. Note: A cDNA clone was isolated from wounded fruit pericarp and leaf tissues of climateric and pre climateric Cucumis melo. The cDNA was recombinantly expressed in E.coli, purified and characterized. The encoded enzyme catalyzed the formation of ethylene. The protein showed 73-81% identity with tomato EFE (ethylene forming enzyme).
   enzyme: aminocyclopropane-1-carboxylate oxidase [Solanum lycopersicum], encoded by ACO4; evidence: PMID 2065651. Note: A cDNA clone was isolated from tomato. The cDNA was expressed in transgenic plants and found to encode a ethylene forming enzyme. It was also recombinantly expressed in yeast and functionaly characterized. The enzyme catalyzed the conversion 1-aminocyclopropane-1-carboxylic acid (ACC) to ethylene, the last step in ethylene biosynthesis.
   enzyme: 1-aminocyclopropane-1-carboxylate oxidase [Arabidopsis thaliana], encoded by ACO (AT1G12010); evidence: PMID 19513806. Note: This ACO enzyme is one of several Arabidopsis isozymes predicted to catalyzes the last step in ethylene biosynthesis. An aco mutant has ~only 85% of the ethylene present in wild type plants suggesting that this enzyme is active in Arabidopsis seedlings.

Genes (13): pOS-SAMS2, SAMS1, ACS6, ACS5, ACS11, AT2G22810, ACS7, ACS3, ACS8, ACS9, ACS2, ACO, ACO4

Identifier: ETHYL-PWY
Pathway class: Ethene Biosynthesis
References: PMID 19861652, 12713540, 12968022, 8444161

Summary:
General Information: Bacteria, fungi, and plants produce ethylene. In plants, ethylene is an important hormone that regulates plant growth and development. It is well-known as a fruit-ripening hormone and is biologically active in trace amounts. Ethylene also plays a general role as a growth inhibitor in promoting leaf and flower senescence and abscission. In plants, methionine is the only known precursor of ethylene biosynthesis. Ethylene is synthesized from methionine through intermediates S-adenosyl-methionine (SAM) and aminocyclopropane-carboxylate (ACC). Ethylene synthesis can be induced by environmental stress and other plant growth hormones such as auxin. Its production and action can be inhibited by specific ethylene inhibitors such as silver and high concentration of CO2.
